Organism: Arabidopsis thaliana
Source: AraCyc 15.0

Reaction steps:
1. isopentenyl diphosphate + (2E,6E)-farnesyl diphosphate => geranylgeranyl diphosphate + diphosphate (EC 2.5.1.29)
   enzyme: geranylgeranyl diphosphate synthase, encoded by SPS2 (AT1G17050.1); located in chloroplast; evidence: experimental, PMID 15784989
   enzyme: farnesyltranstransferase, encoded by AT3G29430.1, AT3G32040.1; evidence: computational, experimental, PMID 10759500, 8016276
   enzyme: geranylgeranyl pyrophosphate synthase, encoded by GGPS3 (AT3G14550.1), GGPS1 (AT4G36810.1), GGPS4 (AT2G18640.1); evidence: experimental, PMID 10759500
   enzyme: geranylgeranyl pyrophosphate synthase, encoded by GGPS2 (AT2G23800.1); evidence: experimental, PMID 10759500, 9150607
   enzyme: geranylgeranyl diphosphate synthase, encoded by SPS1 (AT1G78510.1); Km (2E,6E)-farnesyl diphosphate 5.73 µM, isopentenyl diphosphate 151 µM; located in endoplasmic reticulum; evidence: experimental, PMID 12437513, 15653808. Note: When FPP was used as the allylic donor, a number of intermediate compounds, such as GGPP were formed. However the predominant product was solanesyl pyrophosphate (SPP). When GGPP was used as the donor, there was almost exclusive production of SPP, indicating that GPP is the favored substrate in vivo. Similarly, when FPP was replaced by GGPP, the Km value for GGPP was determined at 1.61 μM and that for IPP at 20 μM [PMID 12437513].
   enzyme: geranylgeranyl diphosphate synthase, encoded by AT4G38460.1, AT3G14510.1, AT3G14530.1, AT1G36623.1; evidence: computational
   enzyme: geranylgeranyl pyrophosphate synthase, encoded by GGPS6 (AT1G49530.1); evidence: experimental, PMID 9349257, 10759500
   enzyme: farnesyltranstransferase, encoded by FTA (AT3G59380.1); evidence: author statement, PMID 11500541
   enzyme: farnesyltranstransferase, encoded by AT2G18620.1; evidence: computational, PMID 8016276
   enzyme: farnesyltranstransferase, encoded by AT3G20160.1; evidence: computational, PMID 9349257

Genes (16): SPS2, AT3G29430, GGPS3, GGPS2, GGPS1, SPS1, GGR, AT3G14510, GGPS4, AT3G14530, AT1G36623, GGPS6, FTA, AT3G32040, AT2G18620, AT3G20160

Pathway name: geranylgeranyl diphosphate biosynthesis

Identifier: PWY-5120
Synonyms: GGPP biosynthesis
Pathway class: Geranylgeranyl Diphosphate Biosynthesis
Part of: superpathway of geranylgeranyl diphosphate biosynthesis II (via MEP)
Linked pathways: (2E,6E)-farnesyl diphosphate -> trans, trans-farnesyl diphosphate biosynthesis
Evidence: author statement, experimental
References: PMID 10759500, 12427975

Summary:
General Information: Geranylgeranyl pyrophosphate (GGPP) is a crucial compound involved in the biosynthesis of a variety of terpenoids including chlorophylls, carotenoids, tocopherols, plastoquinones, and the plant hormones gibberellin and abscisic acid [PMID 12427975]. Moreover, GGPP is also used in posttranslational modifications of proteins (geranylgeranylation) which is important for membrane adhesion as well as the function of some proteins [PMID 11500541, 16183844]. In plants, GGPP is synthesized in two compartments at least: the cytosol and plastids. In both these compartments the formation of GGPP from isopentenyl pyrophosphate (IPP) and dimethylallyl pyrophosphate (DMAPP) is achieved through the same sequence of reactions, but the origin of the IPP and DMAPP differs. In the plastid, these compounds come from the methylerythritol phosphate pathway I whereas in the cytosol, they come from the mevalonate pathway I.

The metabolic fate of GGPP also differs in the two compartments. Cytosolic GGPP is primarily used for protein geranylgeranylation whereas plastidic GGPP is used as an input into many important metabolic pathways [PMID 12427975].
